One subsystem of Bordbar2010_Macrophage_Metabolism (BioModels MODEL1011090001), a genome-scale metabolic model of Homo sapiens: 1157 reactions (part 5 of 7).

reaction | equation | compartment | EC | gene rule | PMID
Gq1balpha hs transport | GQ1balpha (homo sapiens) [cytoplasm] <-> GQ1balpha (homo sapiens) [extracellular] | several | - | - | -
Gq1balpha hs intracellular transport | GQ1balpha (homo sapiens) [cytoplasm] <-> GQ1balpha (homo sapiens) [Golgi] | several | - | - | -
Gq1b hs transport | GQ1b (homo sapiens) [cytoplasm] <-> GQ1b (homo sapiens) [extracellular] | several | - | - | -
Gq1b hs intracellular transport | GQ1b (homo sapiens) [cytoplasm] <-> GQ1b (homo sapiens) [Golgi] | several | - | - | -
Guanosine facilated transport in cytosol | Guanosine [extracellular] <-> Guanosine [cytoplasm] | several | - | - | -
Guanosine facilated transport from lysosome | Guanosine [lysosome] <-> Guanosine [cytoplasm] | several | - | - | -
Guanosine facilated transport in mitochondria | Guanosine [cytoplasm] <-> Guanosine [mitochondrion] | several | - | - | -
Guanosine transport in via sodium symport | Guanosine [extracellular] + Sodium [extracellular] -> Guanosine [cytoplasm] + Sodium [cytoplasm] | several | - | - | -
Guanosine transport in via sodium (1:2) symport | Guanosine [extracellular] + 2 Sodium [extracellular] -> Guanosine [cytoplasm] + 2 Sodium [cytoplasm] | several | - | - | -
Gt1a hs transport | GT1a (homo sapiens) [cytoplasm] <-> GT1a (homo sapiens) [extracellular] | several | - | - | -
Gt1a hs intracellular transport | GT1a (homo sapiens) [cytoplasm] <-> GT1a (homo sapiens) [Golgi] | several | - | - | -
Glutathione transport into mitochondria | ATP C10H12N5O13P3 [cytoplasm] + Reduced glutathione [cytoplasm] + H2O [cytoplasm] <-> ADP C10H12N5O10P2 [cytoplasm] + H+ [cytoplasm] + Phosphate [cytoplasm] + Reduced glutathione [mitochondrion] | several | - | - | -
Glutathione transport via diffusion | Reduced glutathione [cytoplasm] <-> Reduced glutathione [endoplasmic_reticulum] | several | - | - | -
GTP diffusion in nucleus | GTP C10H12N5O14P3 [cytoplasm] <-> GTP C10H12N5O14P3 [nucleus] | several | - | - | -
Guanine transport | Guanine [extracellular] <-> Guanine [cytoplasm] | several | - | - | -
Gulonolactone endoplasmic reticular transport | L-Gulono-1,4-lactone [cytoplasm] -> L-Gulono-1,4-lactone [endoplasmic_reticulum] | several | - | - | -
L-gulonate endoplasmic reticular export | guln [endoplasmic_reticulum] -> guln [cytoplasm] | several | - | - | -
Hydrogen peroxide transport via diffusion | Hydrogen peroxide [extracellular] <-> Hydrogen peroxide [cytoplasm] | several | - | - | -
Hydrogen peroxide lysosomal transport via diffusion | Hydrogen peroxide [cytoplasm] <-> Hydrogen peroxide [lysosome] | several | - | - | -
Hydrogen peroxide transport via diffusion, mitochondria | Hydrogen peroxide [cytoplasm] <-> Hydrogen peroxide [mitochondrion] | several | - | - | -
Hydrogen peroxide nuclear transport | Hydrogen peroxide [cytoplasm] <-> Hydrogen peroxide [nucleus] | several | - | - | -
Hydrogen peroxide transport via diffusion, glyoxysome | Hydrogen peroxide [cytoplasm] <-> Hydrogen peroxide [peroxisome] | several | - | - | -
H2O transport via diffusion | H2O [extracellular] <-> H2O [cytoplasm] | several | - | - | -
H2O endoplasmic reticulum transport | H2O [cytoplasm] <-> H2O [endoplasmic_reticulum] | several | - | - | -
H2O transport, Golgi apparatus | H2O [cytoplasm] <-> H2O [Golgi] | several | - | - | -
H2O transport, lysosomal | H2O [cytoplasm] <-> H2O [lysosome] | several | - | - | -
H2O transport  mitochondrial | H2O [cytoplasm] <-> H2O [mitochondrion] | several | - | - | -
H2O transport  nuclear | H2O [nucleus] <-> H2O [cytoplasm] | several | - | - | -
H2O transport  peroxisomal | H2O [cytoplasm] <-> H2O [peroxisome] | several | - | - | -
Xenobiotic transport | Umbelliferone; 7-Hydroxy-2H-1-Benzopyran-2-one [extracellular] <-> Umbelliferone; 7-Hydroxy-2H-1-Benzopyran-2-one [cytoplasm] | several | - | - | -
Palmitate ER export | Hexadecanoate (n-C16:0) [endoplasmic_reticulum] -> Hexadecanoate (n-C16:0) [cytoplasm] | several | - | - | -
Fatty acid electroneutral transport | Hexadecanoate (n-C16:0) [cytoplasm] + Sodium [cytoplasm] <-> Hexadecanoate (n-C16:0) [extracellular] + Sodium [extracellular] | several | - | - | -
HDCAtr | Hexadecanoate (n-C16:0) [extracellular] <-> Hexadecanoate (n-C16:0) [cytoplasm] | several | - | - | -
HDCEAtr | Hexadecenoate (n-C16:1) [extracellular] <-> Hexadecenoate (n-C16:1) [cytoplasm] | several | - | - | -
Hdd2coa intracellular transport | Trans-Hexadec-2-enoyl-CoA [cytoplasm] <-> Trans-Hexadec-2-enoyl-CoA [peroxisome] | several | - | - | -
Hydroxylated estrogen derivative transport | 4,17 dihydroxy estradiol [cytoplasm] <-> 4,17 dihydroxy estradiol [extracellular] | several | - | - | -
Hydroxylated estrogen derivative transport | 4,17 dihydroxy estradiol [cytoplasm] <-> 4,17 dihydroxy estradiol [endoplasmic_reticulum] | several | - | - | -
Fatty acid intracellular transport | Hexacosanoyl CoA n C260CoA C47H82N7O17P3S [cytoplasm] <-> Hexacosanoyl CoA n C260CoA C47H82N7O17P3S [peroxisome] | several | - | - | -
Transport into the mitochondria (carnitine) | Hexacosanoyl carnitine [cytoplasm] -> Hexacosanoyl carnitine [mitochondrion] | several | - | - | -
Fatty acid transport via diffusion | Hexacosanoate n C260 C26H51O2 [extracellular] <-> Hexacosanoate n C260 C26H51O2 [cytoplasm] | several | - | - | -
L-histidine transport in via sodium symport | his-L [extracellular] + Sodium [extracellular] -> his-L [cytoplasm] + Sodium [cytoplasm] | several | - | - | -
Histidine transport (Na, H coupled) | H+ [cytoplasm] + his-L [extracellular] + 2 Sodium [extracellular] <-> his-L [cytoplasm] + 2 Sodium [cytoplasm] + H+ [extracellular] | several | - | - | -
L-histidine transport via diffusion (extracellular to cytosol) | his-L [extracellular] -> his-L [cytoplasm] | several | - | - | -
Hydroxymethylglutaryl CoA reversible mitochondrial transport | Hydroxymethylglutaryl CoA C27H39N7O20P3S [cytoplasm] <-> Hydroxymethylglutaryl CoA C27H39N7O20P3S [mitochondrion] | several | - | - | -
Hydroxymethylglutaryl-CoA reversible peroxisomal transport | Hydroxymethylglutaryl CoA C27H39N7O20P3S [cytoplasm] <-> Hydroxymethylglutaryl CoA C27H39N7O20P3S [peroxisome] | several | - | - | -
L-homoserine via sodium symport | hom-L [extracellular] + Sodium [extracellular] -> hom-L [cytoplasm] + Sodium [cytoplasm] | several | - | - | -
Hydroxyphenylacetate transport via diffusion | 4-Hydroxyphenylacetate [cytoplasm] <-> 4-Hydroxyphenylacetate [extracellular] | several | - | - | -
Heptadecanoate transport into the mitochondria | Heptadecanoyl carnitine [cytoplasm] -> Heptadecanoyl carnitine [mitochondrion] | several | - | - | -
Fatty acid transport via diffusion | Heptadecanoate C170 C17H33O2 [extracellular] <-> Heptadecanoate C170 C17H33O2 [cytoplasm] | several | - | - | -
Hydroxypyruate transport, peroxisomal | Hydroxypyruvate [cytoplasm] <-> Hydroxypyruvate [peroxisome] | several | - | - | -
Heparan-glucosaminide N-acetyltransferase, lysosomal | Acetyl-CoA [cytoplasm] + Heparan sulfate, degradation product 2 [lysosome] -> CoA [cytoplasm] + H+ [lysosome] + Heparan sulfate, degradation product 3 [lysosome] | several | - | - | -
Heparan-glucosaminide N-acetyltransferase, lysosomal | Acetyl-CoA [cytoplasm] + Heparan sulfate, degradation product 7 [lysosome] -> CoA [cytoplasm] + H+ [lysosome] + Heparan sulfate, degradation product 8 [lysosome] | several | - | - | -
Heparan-glucosaminide N-acetyltransferase, lysosomal | Acetyl-CoA [cytoplasm] + Heparan sulfate, degradation product 13 [lysosome] -> CoA [cytoplasm] + H+ [lysosome] + Heparan sulfate, degradation product 14 [lysosome] | several | - | - | -
Heparan-glucosaminide N-acetyltransferase, lysosomal | Acetyl-CoA [cytoplasm] + Heparan sulfate, degradation product 19 [lysosome] -> CoA [cytoplasm] + H+ [lysosome] + Heparan sulfate, degradation product 20 [lysosome] | several | - | - | -
Heparan sulfate transport, golgi to extracellular | Heparan sulfate proteoglycan [Golgi] -> Heparan sulfate proteoglycan [extracellular] | several | - | - | -
Heparan sulfate transport, extracellular to lysosome | Heparan sulfate proteoglycan [extracellular] -> Heparan sulfate proteoglycan [lysosome] | several | - | - | -
Hypoxanthine facilated transport from lysosome | Hypoxanthine [lysosome] <-> Hypoxanthine [cytoplasm] | several | - | - | -
Hypoxanthine diffusion in peroxisome | Hypoxanthine [cytoplasm] -> Hypoxanthine [peroxisome] | several | - | - | -
Hypoxanthine transport | Hypoxanthine [extracellular] <-> Hypoxanthine [cytoplasm] | several | - | - | -
Proton transport, Golgi | H+ [Golgi] <-> H+ [cytoplasm] | several | - | - | -
Uncoupling protein | H+ [cytoplasm] -> H+ [mitochondrion] | several | - | - | -
H transporter, endoplasmic reticulum | H+ [cytoplasm] <-> H+ [endoplasmic_reticulum] | several | - | - | -
H transporter, peroxisome | H+ [cytoplasm] <-> H+ [peroxisome] | several | - | - | -
Iduronate transport into lysososme | H+ [cytoplasm] + L-Iduronate [cytoplasm] <-> H+ [lysosome] + L-Iduronate [lysosome] | several | - | - | -
IDP nuclear transport | IDP C10H11N4O11P2 [cytoplasm] <-> IDP C10H11N4O11P2 [nucleus] | several | - | - | -
L-isoleucine transport in via sodium symport | ile-L [extracellular] + Sodium [extracellular] -> ile-L [cytoplasm] + Sodium [cytoplasm] | several | - | - | -
ILEt5m | ile-L [cytoplasm] <-> ile-L [mitochondrion] | several | - | - | -
L-isoleucine transport via diffusion (extracellular to cytosol) | ile-L [extracellular] <-> ile-L [cytoplasm] | several | - | - | -
INSTt2r | H+ [extracellular] + Myo-Inositol [extracellular] <-> H+ [cytoplasm] + Myo-Inositol [cytoplasm] | several | - | - | -
Inositol transport via sodium symport | Myo-Inositol [extracellular] + Sodium [extracellular] <-> Myo-Inositol [cytoplasm] + Sodium [cytoplasm] | several | - | - | -
Inositol transport via sodium symport | Myo-Inositol [extracellular] + 2 Sodium [extracellular] <-> Myo-Inositol [cytoplasm] + 2 Sodium [cytoplasm] | several | - | - | -
Inosine transport (diffusion) | Inosine [extracellular] <-> Inosine [cytoplasm] | several | - | - | -
Inosine facilated transport from lysosome | Inosine [lysosome] <-> Inosine [cytoplasm] | several | - | - | -
Inosine facilated transport in mitochondria | Inosine [cytoplasm] <-> Inosine [mitochondrion] | several | - | - | -
Inosine transport in via sodium symport | Inosine [extracellular] + Sodium [extracellular] -> Inosine [cytoplasm] + Sodium [cytoplasm] | several | - | - | -
Inosine transport in via sodium (1:2) symport | Inosine [extracellular] + 2 Sodium [extracellular] -> Inosine [cytoplasm] + 2 Sodium [cytoplasm] | several | - | - | -
Isopentenyl diphosphate transport (ER) | Isopentenyl diphosphate [endoplasmic_reticulum] <-> Isopentenyl diphosphate [cytoplasm] | several | - | - | -
Isopentenyl diphosphate transport (peroxisome) | Isopentenyl diphosphate [peroxisome] <-> Isopentenyl diphosphate [cytoplasm] | several | - | - | -
ITP nuclear transport | ITP C10H11N4O14P3 [cytoplasm] <-> ITP C10H11N4O14P3 [nucleus] | several | - | - | -
Keratan sulfate II (core2) transport, golgi to extracellular | Keratan sulfate II (core 2-linked) [Golgi] -> Keratan sulfate II (core 2-linked) [extracellular] | several | - | - | -
Keratan sulfate II (core 2) transport, extracellular to lysosome | Keratan sulfate II (core 2-linked) [extracellular] -> Keratan sulfate II (core 2-linked) [lysosome] | several | - | - | -
Keratan sulfate II (core4) transport, golgi to extracellular | Keratan sulfate II (core 4-linked) [Golgi] -> Keratan sulfate II (core 4-linked) [extracellular] | several | - | - | -
Keratan sulfate II (core 4) transport, extracellular to lysosome | Keratan sulfate II (core 4-linked) [extracellular] -> Keratan sulfate II (core 4-linked) [lysosome] | several | - | - | -
Keratan sulfate I transport, golgi to extracellular | Keratan sulfate I [Golgi] -> Keratan sulfate I [extracellular] | several | - | - | -
Keratan sulfate I transport, extracellular to lysosome | Keratan sulfate I [extracellular] -> Keratan sulfate I [lysosome] | several | - | - | -
L-LACt2r | H+ [extracellular] + lac-L [extracellular] <-> H+ [cytoplasm] + lac-L [cytoplasm] | several | - | - | -
L-LACt4r | lac-L [extracellular] + Sodium [extracellular] <-> lac-L [cytoplasm] + Sodium [cytoplasm] | several | - | - | -
L-LACtcm | lac-L [cytoplasm] -> lac-L [mitochondrion] | several | - | - | - Closed in the default model.
L-LACtm | H+ [cytoplasm] + lac-L [cytoplasm] <-> H+ [mitochondrion] + lac-L [mitochondrion] | several | - | - | - Closed in the default model.
Lactose transport from Golgi to extracellular (via vesicle) | Lactose C12H22O11 [Golgi] -> Lactose C12H22O11 [extracellular] | several | - | - | -
Leukotriene A4 transmembrane (homo sapiens) transport | Leukotriene A4 cytosol [extracellular] <-> Leukotriene A4 cytosol [cytoplasm] | several | - | - | -
Leukotriene intracellular transport | Leukotriene A4 cytosol [cytoplasm] <-> Leukotriene A4 cytosol [endoplasmic_reticulum] | several | - | - | -
Leukotriene B4 transmembrane (homo sapiens) transport | Leukotriene B4(1-) [extracellular] <-> Leukotriene B4(1-) [cytoplasm] | several | - | - | -
Leukotriene intracellular transport | Leukotriene B4(1-) [cytoplasm] <-> Leukotriene B4(1-) [endoplasmic_reticulum] | several | - | - | -
Leukotriene D4 transport | Leukotriene D4 ER [extracellular] <-> Leukotriene D4 ER [cytoplasm] | several | - | - | -
Leukotriene intracellular transport | Leukotriene D4 ER [cytoplasm] <-> Leukotriene D4 ER [endoplasmic_reticulum] | several | - | - | -
Leukotriene E4 transport | Leukotriene E4 cytosol [extracellular] <-> Leukotriene E4 cytosol [cytoplasm] | several | - | - | -
Leukotriene F4 transport | Leukotriene F4 cytosol [extracellular] <-> Leukotriene F4 cytosol [cytoplasm] | several | - | - | -
Fatty acid intracellular transport | Lignocericyl coenzyme A [cytoplasm] <-> Lignocericyl coenzyme A [peroxisome] | several | - | - | -
Transport into the mitochondria (carnitine) | Lignoceryl carnitine [cytoplasm] -> Lignoceryl carnitine [mitochondrion] | several | - | - | -
Lipoate transport via sodium symport | ATP C10H12N5O13P3 [cytoplasm] + H2O [cytoplasm] + Lipoate [extracellular] + 2 Sodium [extracellular] -> ADP C10H12N5O10P2 [cytoplasm] + H+ [cytoplasm] + Lipoate [cytoplasm] + 2 Sodium [cytoplasm] + Phosphate [cytoplasm] | several | - | - | -
Transport into the mitochondria (carnitine) | Linoelaidyl carnitine [cytoplasm] -> Linoelaidyl carnitine [mitochondrion] | several | - | - | -
Fatty acid transport via diffusion | Linoelaidic acid (all trans C18:2) [extracellular] <-> Linoelaidic acid (all trans C18:2) [cytoplasm] | several | - | - | -
Transport into the mitochondria (carnitine) | Linoleyl carnitine [cytoplasm] -> Linoleyl carnitine [mitochondrion] | several | - | - | -
Linoleic acid (n-C18:2) transport in via diffusion | Linoleic acid (all cis C18:2) n-6 [extracellular] <-> Linoleic acid (all cis C18:2) n-6 [cytoplasm] | several | - | - | -
Transport into the mitochondria (carnitine) | Alpha-linolenyl carnitine [cytoplasm] -> Alpha-linolenyl carnitine [mitochondrion] | several | - | - | -
Fatty acid transport via diffusion | Alpha-Linolenic acid, C18:3, n-3 [extracellular] <-> Alpha-Linolenic acid, C18:3, n-3 [cytoplasm] | several | - | - | -
Transport into the mitochondria (carnitine) | Gamma-linolenyl carnitine [cytoplasm] -> Gamma-linolenyl carnitine [mitochondrion] | several | - | - | -
Fatty acid transport via diffusion | Gamma-linolenic acid [extracellular] <-> Gamma-linolenic acid [cytoplasm] | several | - | - | -
Lysophosphatidylcholine Transport | Lysophosphatidylcholine (homo sapiens) [extracellular] <-> Lysophosphatidylcholine (homo sapiens) [cytoplasm] | several | - | - | -
M4mpdol flippase | (alpha-D-Mannosyl)4-beta-D-mannosyl-diacetylchitobiosyldiphosphodolichol, human liver homolog [cytoplasm] -> (alpha-D-Mannosyl)4-beta-D-mannosyl-diacetylchitobiosyldiphosphodolichol, human liver homolog [endoplasmic_reticulum] | several | - | - | -
M4mpdol flippase | (alpha-D-Mannosyl)4-beta-D-mannosyl-diacetylchitobiosyldiphosphodolichol, human uterine homolog [cytoplasm] -> (alpha-D-Mannosyl)4-beta-D-mannosyl-diacetylchitobiosyldiphosphodolichol, human uterine homolog [endoplasmic_reticulum] | several | - | - | -
M7masnB transport from endoplasmic reticulum to Golgi apparatus | (alpha-D-mannosyl)7-beta-D-mannosyl-diacetylchitobiosyl-L-asparagine, isoform B (protein) [endoplasmic_reticulum] -> (alpha-D-mannosyl)7-beta-D-mannosyl-diacetylchitobiosyl-L-asparagine, isoform B (protein) [Golgi] | several | - | - | -
M8masn transport from ER to Golgi apparatus | (alpha-D-mannosyl)8-beta-D-mannosyl-diacetylchitobiosyl-L-asparagine (protein) [endoplasmic_reticulum] -> (alpha-D-mannosyl)8-beta-D-mannosyl-diacetylchitobiosyl-L-asparagine (protein) [Golgi] | several | - | - | -
Monoacylglycerol 2 Transport | Monoacylglycerol 2 (homo sapiens) [extracellular] <-> Monoacylglycerol 2 (homo sapiens) [cytoplasm] | several | - | - | -
Mannose transport (uniport) | D-Mannose [extracellular] <-> D-Mannose [cytoplasm] | several | - | - | -
D-mannose transport via sodium cotransport | D-Mannose [extracellular] + Sodium [extracellular] <-> D-Mannose [cytoplasm] + Sodium [cytoplasm] | several | - | - | -
Mannose efflux from endoplasmic reticulum | D-Mannose [endoplasmic_reticulum] -> D-Mannose [cytoplasm] | several | - | - | -
Mannose efflux from Golgi apparatus | D-Mannose [Golgi] -> D-Mannose [cytoplasm] | several | - | - | -
Mannose efflux from lysosome | D-Mannose [lysosome] -> D-Mannose [cytoplasm] | several | - | - | -
Methanol diffusion | Methanol [extracellular] <-> Methanol [cytoplasm] | several | - | - | -
Methanol transporter, lysosome | Methanol [cytoplasm] <-> Methanol [lysosome] | several | - | - | -
Methanol transporter, endoplasmic reticulum | Methanol [cytoplasm] <-> Methanol [endoplasmic_reticulum] | several | - | - | -
Metanephrine secretion via secretory vesicle (ATP driven) | 2 ATP C10H12N5O13P3 [cytoplasm] + 2 H2O [cytoplasm] + 3 Metanephrine [cytoplasm] -> 2 ADP C10H12N5O10P2 [cytoplasm] + 2 H+ [cytoplasm] + 2 Phosphate [cytoplasm] + 3 Metanephrine [extracellular] | several | - | - | -
3-mercaptolactate-cysteine disulfide transport, extracellular | 3-mercaptolactate-cysteine disulfide [cytoplasm] -> 3-mercaptolactate-cysteine disulfide [extracellular] | several | - | - | -
L-methionine transport in via sodium symport | met-L [extracellular] + Sodium [extracellular] -> met-L [cytoplasm] + Sodium [cytoplasm] | several | - | - | -
L-methionine transport via diffusion (extracellular to cytosol) | met-L [extracellular] <-> met-L [cytoplasm] | several | - | - | -
Inositol 1,3,4,5,6-pentakisphosphate nuclear transport (diffusion) | 1D myo Inositol 1 3 4 5 6 pentakisphosphate C6H7O21P5 [cytoplasm] <-> 1D myo Inositol 1 3 4 5 6 pentakisphosphate C6H7O21P5 [nucleus] | several | - | - | -
1D-myo-Inositol 1,3,4,6-tetrakisphosphate nuclear transport (diffusion) | 1D-myo-Inositol 1,3,4,6-tetrakisphosphate [cytoplasm] <-> 1D-myo-Inositol 1,3,4,6-tetrakisphosphate [nucleus] | several | - | - | -
Inositol 1,4-bisphosphate nuclear transport (diffusion) | 1D-myo-Inositol 1,4-bisphosphate [cytoplasm] <-> 1D-myo-Inositol 1,4-bisphosphate [nucleus] | several | - | - | -
MI1P-Dtn | mi1p-D [cytoplasm] <-> mi1p-D [nucleus] | several | - | - | -
Inositol hexakisphosphate nuclear transport  diffusion | Myo-Inositol hexakisphosphate [cytoplasm] <-> Myo-Inositol hexakisphosphate [nucleus] | several | - | - | -
Methylglyoxal transport (cytosol to extracellular) | Methylglyoxal [cytoplasm] -> Methylglyoxal [extracellular] | several | - | - | -
N2m2nmasn transport, Golgi to extracellular | N-Acetyl-beta-D-glucosaminyl-1,2-alpha-D-mannosyl-1,3-(N-acetyl-beta-D-glucosaminyl-1,2-alpha-D-mannosyl-1,6)-(N-acetyl-beta-D-glucosaminyl-1,4)-beta-D-mannosyl-1,4-N-acetyl-beta-D-glucosaminyl-R [Golgi] -> N-Acetyl-beta-D-glucosaminyl-1,2-alpha-D-mannosyl-1,3-(N-acetyl-beta-D-glucosaminyl-1,2-alpha-D-mannosyl-1,6)-(N-acetyl-beta-D-glucosaminyl-1,4)-beta-D-mannosyl-1,4-N-acetyl-beta-D-glucosaminyl-R [extracellular] | several | - | - | -
N2m2nmasn transport, extracellular to lysosome | N-Acetyl-beta-D-glucosaminyl-1,2-alpha-D-mannosyl-1,3-(N-acetyl-beta-D-glucosaminyl-1,2-alpha-D-mannosyl-1,6)-(N-acetyl-beta-D-glucosaminyl-1,4)-beta-D-mannosyl-1,4-N-acetyl-beta-D-glucosaminyl-R [extracellular] -> N-Acetyl-beta-D-glucosaminyl-1,2-alpha-D-mannosyl-1,3-(N-acetyl-beta-D-glucosaminyl-1,2-alpha-D-mannosyl-1,6)-(N-acetyl-beta-D-glucosaminyl-1,4)-beta-D-mannosyl-1,4-N-acetyl-beta-D-glucosaminyl-R [lysosome] | several | - | - | -
NACUP | Nicotinate [extracellular] -> Nicotinate [cytoplasm] | several | - | - | -
NADH2-u10m | 5 H+ [mitochondrion] + NADH [mitochondrion] + Ubiquinone-10 [mitochondrion] -> 4 H+ [cytoplasm] + NAD+ [mitochondrion] + Ubiquinol-10 [mitochondrion] | several | - | - | -
NADH transporter, peroxisome | NADH [cytoplasm] -> NADH [peroxisome] | several | - | - | -
NADH transporter, endoplasmic reticulum | NADH [cytoplasm] -> NADH [endoplasmic_reticulum] | several | - | - | -
NADPH transporter, endoplasmic reticulum | NADPH [cytoplasm] -> NADPH [endoplasmic_reticulum] | several | - | - | -
NADPH transport, glyoxysome | NADPH [cytoplasm] -> NADPH [peroxisome] | several | - | - | -
NADP transporter, endoplasmic reticulum | NADP+ [endoplasmic_reticulum] -> NADP+ [cytoplasm] | several | - | - | -
NADP transport, glyoxysome | NADP+ [peroxisome] -> NADP+ [cytoplasm] | several | - | - | -
NAD transport  nuclear through pores | NAD+ [nucleus] <-> NAD+ [cytoplasm] | several | - | - | -
NAD transporter, peroxisome | NADH [peroxisome] -> NADH [cytoplasm] | several | - | - | -
NAD transporter, endoplasmic reticulum | NAD+ [endoplasmic_reticulum] -> NAD+ [cytoplasm] | several | - | - | -
Sodium transport (uniport) | Sodium [extracellular] <-> Sodium [cytoplasm] | several | - | - | -
Sodium proton antiporter  HNA is 11 | Sodium [cytoplasm] + H+ [extracellular] <-> H+ [cytoplasm] + Sodium [extracellular] | several | - | - | -
Sodium proton antiporter (H:NA is 1:1) | Sodium [cytoplasm] + H+ [Golgi] <-> H+ [cytoplasm] + Sodium [Golgi] | several | - | - | -
Sodium/ammonium proton antiporter | Sodium [cytoplasm] + Ammonium [extracellular] <-> Ammonium [cytoplasm] + Sodium [extracellular] | several | - | - | -
Sodium transport via diffusion (perioxisome) | Sodium [cytoplasm] <-> Sodium [peroxisome] | several | - | - | -
Nicotinamide acid uptake | Nicotinamide [extracellular] -> Nicotinamide [cytoplasm] | several | - | - | -
Ammonia transport via proton antiport | Ammonium [cytoplasm] + H+ [extracellular] <-> H+ [cytoplasm] + Ammonium [extracellular] | several | - | - | -
Ammonia nuclear transport | Ammonium [cytoplasm] <-> Ammonium [nucleus] | several | - | - | -
Ammonia peroxisomal transport | Ammonium [cytoplasm] <-> Ammonium [peroxisome] | several | - | - | -
NICRNT transport, nuclear trhough pore | Nicotinate D-ribonucleotide [cytoplasm] <-> Nicotinate D-ribonucleotide [nucleus] | several | - | - | -
NMN transport, nuclear trhough pore | NMN C11H14N2O8P [cytoplasm] <-> NMN C11H14N2O8P [nucleus] | several | - | - | -
NO transport (diffusion) | Nitric oxide [extracellular] <-> Nitric oxide [cytoplasm] | several | - | - | -
Xenobiotic transport | Naphthalene [extracellular] <-> Naphthalene [cytoplasm] | several | - | - | -
Norepinephrine sulfate transport (diffusion) | Sulfate derivative of norepinephrine [cytoplasm] -> Sulfate derivative of norepinephrine [extracellular] | several | - | - | -
Fatty acid intracellular transport | Nervonyl coenzyme A [cytoplasm] <-> Nervonyl coenzyme A [peroxisome] | several | - | - | -
Transport into the mitochondria (carnitine) | Nervonyl carnitine [cytoplasm] -> Nervonyl carnitine [mitochondrion] | several | - | - | -
Protein trimethyl lysine transport (nucleus to ER) | Protein N6,N6,N6-trimethyl-L-lysine [nucleus] -> Protein N6,N6,N6-trimethyl-L-lysine [endoplasmic_reticulum] | several | - | - | -
Superoxide anion transport via diffusion (extracellular) | Superoxide anion [cytoplasm] <-> Superoxide anion [extracellular] | several | - | - | -
Superoxide anion transport via diffusion (nucleus) | Superoxide anion [cytoplasm] <-> Superoxide anion [nucleus] | several | - | - | -
Superoxide anion transport via diffusion (peroxisome) | Superoxide anion [cytoplasm] <-> Superoxide anion [peroxisome] | several | - | - | -
O2 transport  diffusion | O2 [extracellular] <-> O2 [cytoplasm] | several | - | - | -
O2  transport  endoplasmic reticulum | O2 [cytoplasm] <-> O2 [endoplasmic_reticulum] | several | - | - | -
O2 transport  diffusion | O2 [cytoplasm] <-> O2 [mitochondrion] | several | - | - | -
O2 transport (diffusion), nucleus | O2 [cytoplasm] <-> O2 [nucleus] | several | - | - | -
O2 transport glycosome | O2 [cytoplasm] <-> O2 [peroxisome] | several | - | - | -
Oagd3 hs transport | 9-O-Acetylated GD3 (homo sapiens) [cytoplasm] <-> 9-O-Acetylated GD3 (homo sapiens) [extracellular] | several | - | - | -
Oagd3 hs intracellular transport | 9-O-Acetylated GD3 (homo sapiens) [cytoplasm] <-> 9-O-Acetylated GD3 (homo sapiens) [Golgi] | several | - | - | -
Oagt3 hs transport | 9-O-Acetylated GT3 (homo sapiens) [cytoplasm] <-> 9-O-Acetylated GT3 (homo sapiens) [extracellular] | several | - | - | -
Oagt3 hs intracellular transport | 9-O-Acetylated GT3 (homo sapiens) [cytoplasm] <-> 9-O-Acetylated GT3 (homo sapiens) [Golgi] | several | - | - | -
Octanoyl-CoA transport, diffusion | Octanoyl-CoA (n-C8:0CoA) [cytoplasm] -> Octanoyl-CoA (n-C8:0CoA) [mitochondrion] | several | - | - | -
Fatty acid intracellular transport | Octanoyl-CoA (n-C8:0CoA) [cytoplasm] <-> Octanoyl-CoA (n-C8:0CoA) [peroxisome] | several | - | - | -
Octanoate transport via diffusion | Octanoate (n-C8:0) [extracellular] <-> Octanoate (n-C8:0) [cytoplasm] | several | - | - | -
Fatty acid intracellular transport | Octadecenoyl-CoA (n-C18:1CoA) [cytoplasm] <-> Octadecenoyl-CoA (n-C18:1CoA) [peroxisome] | several | - | - | -
Xenobiotic transport | Naphthalene epoxide [extracellular] <-> Naphthalene epoxide [cytoplasm] | several | - | - | -
4-oxo-retinoic acid transport, Nuclear | 4-oxo-retonoic acid [cytoplasm] <-> 4-oxo-retonoic acid [nucleus] | several | - | - | -

Subsystem: Transport reactions